Possible Homo sapiens genes, matched automatically to the figure's text: C3, C2, SIRT3, SOD2, MICE, GPX4

Caption: Mitochondrial dysfunction in AD produces two distinct but interconnected oxidative insults. (A) Primary threat: ETC dysfunction at complexes I and III increases electron leakage, generating excessive O₂•⁻ in the matrix. (B) Secondary threat: Superoxide-derived reactive oxygen species initiate lipid peroxidation in mitochondrial membranes, producing neurotoxic aldehydes including 4-HNE that propagate through chain reactions. (C) The SIRT3-SOD2 axis: Melatonin activates SIRT3, which deacetylates SOD2 at lysine residues, restoring full enzymatic activity for superoxide dismutation to hydrogen peroxide. (D) The glutathione-GPX4 axis: Melatonin upregulates glutathione synthesis and GPX4 expression; GPX4 is the sole enzyme capable of reducing phospholipid hydroperoxides directly within membranes, preventing ferroptotic propagation. Both defensive systems are compromised in AD brain tissue, and both are restored by melatonin through SIRT3-dependent and Nrf2-dependent mechanisms. The convergence of these pathways on AD pathology, with documented GPX4 reduction and 4-HNE elevation in plaque-associated regions, supports the therapeutic rationale for NIR-induced melatonin synthesis.AD: Alzheimer's disease; ETC: electron transport chain; O₂•⁻: superoxide; 4-HNE: 4-hydroxynonenal; SIRT3: sirtuin 3; SOD2: superoxide dismutase 2; GPX4: glutathione peroxidase 4; NIR: near-infrared; Nrf2: nuclear factor erythroid 2-related factor 2; PUFA: polyunsaturated fatty acid; GSH: reduced glutathione; GSSG: oxidized glutathioneImage created by the Mercola graphic design team, located in Manila, Philippines, using Adobe Illustrator and Adobe Photoshop (San Jose, California, United States)
Paper: Optimizing Brain Biology Through Near-Infrared-Induced Mitochondrial Melatonin Synthesis: A Hypothesis Paper. Alexander Muacevic, et al. Cureus. 2026 Mar 16;18(3). PMC13082436, F3
Pathway figure: Dual oxidative threats in AD and coordinated mitochondrial defense mechanisms
